MNXR183034: reaction in the MetaNetX namespace

Reaction: N,N'-Chitobiosyldiphosphodolichol + UDP = N-Acetyl-D-glucosaminyldiphosphodolichol + UDP-N-acetyl-alpha-D-glucosamine
Not balanced or not checked.
Compounds:
- N,N'-Chitobiosyldiphosphodolichol (MNXM1100375; seedM:cpd31382)
- UDP (MNXM1102128; chebi:58223), C9H11N2O12P2, charge -3, SMILES O=C1C=CN([C@@H]2O[C@H](COP(=O)([O-])OP(=O)([O-])[O-])[C@@H](O)[C@H]2O)C(=O)N1
- N-Acetyl-D-glucosaminyldiphosphodolichol (MNXM1103900; seedM:cpd12559)
- UDP-N-acetyl-alpha-D-glucosamine (MNXM1104529; chebi:57705), C17H25N3O17P2, charge -2, SMILES CC(=O)N[C@H]1[C@@H](OP(=O)([O-])OP(=O)([O-])OC[C@H]2O[C@@H](N3C=CC(=O)NC3=O)[C@H](O)[C@@H]2O)O[C@H](CO)[C@@H](O)[C@@H]1O

The same reaction in each source database:
- ModelSEED rxn39565: UDP-N-acetylglucosamine + N-Acetyl-D-glucosaminyldiphosphodolichol = UDP + N,N'-Chitobiosyldiphosphodolichol
